MNXR135967: Phospholipase A2 (phosphatidylethanolamine, n-C14:1) (periplasm)

Reaction: phosphatidylethanolamine ditetradec-7-enoyl + H2O = 1-Acyl-sn-glycero-3-phosphoethanolamine tetradec-7-enoyl + tetradecenoic acid
Not balanced or not checked.
Compounds:
- phosphatidylethanolamine ditetradec-7-enoyl (MNXM146608; seedM:cpd15530)
- H2O (WATER; mnx:WATER), H2O, charge 0, SMILES [H]O[H]
- 1-Acyl-sn-glycero-3-phosphoethanolamine tetradec-7-enoyl (MNXM147672; seedM:cpd15315)
- tetradecenoic acid (MNXM83847; chebi:36004), CHO2*, charge 0, SMILES [*]C(=O)O
EC numbers: 3.1.1.4 (phospholipase A2)

The same reaction in each source database:
- ModelSEED rxn09153 (Phospholipase A2 (phosphatidylethanolamine, n-C14:1) (periplasm); PLIPA2E141pp; Phospholipase A2 (phosphatidylethanolamine, n-C14:1)): H2O + phosphatidylethanolamine ditetradec-7-enoyl = H+ + tetradecenoate + 1-Acyl-sn-glycero-3-phosphoethanolamine tetradec-7-enoyl
